2200002D01Rik (MGI:MGI:1919525)
GO-CAM causal activity model. Organism: Mus musculus.

Annotated activities:
- 2200002D01Rik has no recorded biological process [no data found: GO_REF:0000015]
- 2200002D01Rik has no recorded molecular function [no data found: GO_REF:0000015]
Other statements:
- 2200002D01Rik (located in nucleolus) [direct assay: PMID 12604353]